Organism: Neurospora crassa (strain ATCC 24698 / 74-OR23-1A / CBS 708.71 / DSM 1257 / FGSC 987)

Member: Elongation factor G, mitochondrial, gene mef1, UniProt Q7SH14
  Location: Mitochondrion
  Function: Mitochondrial GTPase that catalyzes the GTP-dependent ribosomal translocation step during translation elongation. During this step, the ribosome changes from the pre-translocational (PRE) to the post-translocational (POST) state as the newly formed A-site-bound peptidyl-tRNA and P-site-bound deacylated tRNA move to the P and E sites, respectively. Catalyzes the coordinated movement of the two tRNA molecules, the mRNA and conformational changes in the ribosome.
  Evidence for the pathway: by sequence model

Pathway: polypeptide chain elongation (protein biosynthesis) in Neurospora crassa (strain ATCC 24698 / 74-OR23-1A / CBS 708.71 / DSM 1257 / FGSC 987).
